CIC (capicua homolog (Drosophila))
Signalling relations curated in SPIKE. Organism: Homo sapiens.

Interacts with: YWHAZ [PMID 15161933]; ATXN1 (IP) [PMID 16713569]; PYCR2 (IP) [PMID 16713569]; POLR1H (IP) [PMID 16713569]; GTPBP3 (IP) [PMID 16713569]; CPAP (IP) [PMID 16713569]; GABPB1 (IP) [PMID 16713569]; SEC62 (IP) [PMID 16713569]; PICK1 (IP) [PMID 16713569]; NFYC (Y2H) [PMID 20936779]; TRIM22 (IP) [PMID 16713569]; SETD2 (Y2H) [PMID 16713569]